Organism: Homo sapiens
Source: PhosphoSitePlus regulatory sites

Modified sites with a known effect (9):
- S134 phosphorylation: ARFAVAYsPARDAGN | domain PX | function: enzymatic activity, induced | note: stimulates EGF-dependent insulin secretion in pancreatic beta-cells | PMID 18625302
- Y169 phosphorylation: KQKYLENyLNRLLTM | domain PX | function: molecular association, regulation; enzymatic activity, induced | process: cell motility, altered; cell growth, altered | protein binding: GRB2 (induced) | PMID 16407827; 20647543
- Y179 phosphorylation: RLLTMSFyRNYHAMT | domain PX | function: molecular association, regulation; enzymatic activity, induced; phosphorylation | process: cell cycle regulation; cell motility, altered; cell growth, altered | protein binding: GRB2 (induced); CD45 (disrupted) | PMID 16407827; 18006275; 19715678; 20647543
- S243 phosphorylation: RWLVVKDsFLLYMCL | function: enzymatic activity, induced | PMID 15979581
- T252 phosphorylation: LLYMCLEtGAISFVQ | function: enzymatic activity, induced | PMID 15979581
- Y296 phosphorylation: LILKCSSyRQARWWA | function: enzymatic activity, inhibited; enzymatic activity, induced | process: carcinogenesis, inhibited; cell motility, altered | PMID 19715678; 20176813; 20647543
- Y415 phosphorylation: ALGINSGySKRALML | function: molecular association, regulation; enzymatic activity, induced | process: carcinogenesis, induced; cell motility, induced | protein binding: JAK2 (induced) | note: activates lipase activity and inhibits GEF activity | PMID 19715678; 20176813; 21414324; 23378025; 26124282
- Y511 phosphorylation: FFWLGKDySNLITKD | function: molecular association, regulation; enzymatic activity, induced | process: cell growth, altered | protein binding: GRB2 (induced); CD45 (disrupted) | note: dephosphorylated Y179 and Y511 mediates an induction of cell proliferation | PMID 19715678; 20176813
- T566 phosphorylation: FIQRWNFtKTTKAKY | function: intracellular localization | process: cytoskeletal reorganization | note: required for integrin-mediated cell spreading | PMID 20733000

Protein: PLD2 (phospholipase D2)
Protein type: EC 3.1.4.4; Lipid Metabolism - ether lipid; Lipid Metabolism - glycerophospholipid; Motility/polarity/chemotaxis; Phospholipase
UniProt: O14939
